Nrf2/ARE-Mediated Antioxidant Actions of Pro-Electrophilic Drugs
Nrf2/ARE-Mediated Antioxidant Actions of Pro-Electrophilic Drugs. Takumi Satoh, et al. Free Radic Biol Med. ;65:10.1016/j.freeradbiomed.2013.07.022. PMC3859717, F9

The Keap1/Nrf2 pathway constitutes an electrophilic counterattack triggered by EPs, including DMF and CA. Note that EPs activate the pathway by triggering S-alkylation on the regulatory thiol of Keap1 protein.
